Candidate Homo sapiens genes, from OCR of the figure and alias matching: DECR1, APC2, ACLY, TBX5, FBXW11

Caption: A model for dERR function in adult metabolism. dERR directly induces genes in glycolysis and the pentose phosphate pathway (PPP), highlighted with gray boxes. The end product of glycolysis, pyruvate, enters the TCA cycle to undergo oxidative phosphorylation for ATP production. Relatively little pyruvate is converted to lactate due to low levels of Ldh expression in adults. Cytoplasmic citrate, derived from the TCA cycle, is converted into the critical precursor for lipogenesis, acetyl CoA, by ATP citrate lyase (ATPCL), which is up-regulated by dERR in adults. NADPH from the PPP provides the reducing power for efficient lipogenesis, supporting the synthesis of fatty acids, the precursor for stored triglycerides. Mitochondrial activity is independently up-regulated in adults by the dHNF4 nuclear receptor.
Paper: Drosophila estrogen-related receptor directs a transcriptional switch that supports adult glycolysis and lipogenesis. Katherine Beebe, et al. Genes Dev. 2020 May 1;34(9-10):701-714. PMC7197351, F8
Pathway figure: Model for dERR function in adult metabolism
